Text mining of the figure suggests these Homo sapiens genes: LYST, CHRDL1, PTPRF, GSTA2, GSTM1, GSTM3, GSTP1, GSTZ1, GSTA5, GSTK1, GSTA1, GSTA3, GSTA4, GSTM2, GSTM4, GSTM5, GSTT2, GSTO1, GSTO2, GSTT2B

Caption: Biosynthetic pathway of flavonoid (adapt from [,]). The enzymes are: CHS, chalcone synthase; CHI, chalcone isomerase; F3H, flavanone 3-hydroxylase; F3′H, flavonoid 3′-hydroxylase; F3′5′H, flavonoid 3′,5′-hydroxylase; DFR, dihydroflavonol-4-reductase; LAR, leucoanthocyanidin reductase; ANS, anthocyanidin synthase; LDOX, leucoanthocyanidin dioxygenase; GST, glutathione S-transferase; MATE, multidrug and toxic compound extrusion; PPO, polyphenol oxidase; POD, peroxidase; TT10, transparent testa 10.
Paper: Advances in Biosynthesis and Biological Functions of Proanthocyanidins in Horticultural Plants. Dan Yu, et al. Foods. 2020 Dec;9(12):1774. PMC7759826, F2
Pathway figure: Biosynthetic pathway of flavonoid (adapt from )
